Pathway figure: LncRNAs in the regulation of pyroptosis in NSCLC
Paper: Targeting lncRNAs in programmed cell death as a therapeutic strategy for non-small cell lung cancer. Yanqin Luo, et al. Cell Death Discov. 2022;8:159. PMC8980082, F4
Candidate Homo sapiens genes, from OCR of the figure and alias matching: TLR4, MYD88, RELA, NLRP3, XIST, IL18, GSDMD

Caption: Pyroptosis can be induced via the caspase-1-dependent canonical pathway and caspase-4,5 (for human)- or caspase-11 (for mouse)-mediated non-canonical pathway. In terms of the canonical pathway, damage-associated molecular patterns (DAMPs) or pathogen-associated molecular patterns (PAMPs) activate the inflammasome sensors NLRP3, which then recruit the effector pro-caspase-1 with the aid of the adaptor protein ASC to assemble inflammasomes, leading to the conversion of pro-caspase-1 into active caspase-1. Activation of NLRP3 inflammasome requires the involvement of the TLR4-mediated NF-κB pathway, which promotes the expression of NLRP3, pro-caspase-1, pro-IL-1β and pro-IL-18 proteins. Activated caspase-1 cleaves gasdermin D (GSDMD) and ultimately mediates pyroptosis. Besides, caspase-1 promotes the maturation of pro-inflammatory cytokines IL-1β and IL-18 by cleaving their precursor proteins, which trigger wide-ranging inflammatory responses. In the non-canonical pathway, human caspase-4 and -5 or their murine homologue caspase-11 can be directly activated by binding to lipopolysaccharide (LPS) and cleave GSDMD with efficiency similar to that of caspase-1, thereby inducing cell pyroptosis. Oncogenic lncRNAs (red font, high expression in NSCLC) participate in lung cancer-associated pyroptosis by regulating pyroptosis-related proteins.
